SynGO synapse annotation of Synj2
GO-CAM causal activity model. Organism: Rattus norvegicus.
Rationale: In figure 6 the authors demonstrate that synaptojanin 2 is present in presynaptic nerve terminals. I find no information to support a functional role for synaptojanin 2 in the synapse. I am uncertain if this protein should be included in the annotation effort.. Experimental description: From legend to figure 6, "Double immunofluorescence micrographs of rat brain sections stained with a rabbit polyclonal antibody for synaptojanin 2B...".

Annotated activities:
1. activity of Synj2 [immunodetection assay, wide-field fluorescence microscopy: PMID 11498538]
   occurs in: presynapse (part of brainstem) [PMID 11498538]

Gene products: Synj2